Target: DROSHA
Organism: Homo sapiens
Identifier: Q9NRR4
Protein name: Ribonuclease 3

Regulation collected from pathway and interaction resources:
1. GSK3B (Glycogen synthase kinase-3 beta) activates DROSHA [PhosphoSite, REACH, RLIMS-P, SIGNOR, Sparser, iPTMnet; PMID 20554852, 21674040, 25699712, 25727520, 27907888, 32188010]
2. MAPK14 (Mitogen-activated protein kinase 14) acts on DROSHA [PhosphoSite, iPTMnet; PMID 25699712]
3. AR (Androgen receptor) regulates transcription of DROSHA [HTRIdb; PMID 20610535]
4. E2F1 (Transcription factor E2F1) induces transcription of DROSHA [ExTRI, NTNU.Curated, TRRUST, DoRothEA confidence D; PMID 24909689]
5. E2F4 (Transcription factor E2F4) induces transcription of DROSHA [DoRothEA-A, HTRI, HTRIdb, PAZAR, ReMap, DoRothEA confidence A; PMID 11799066]
6. Phosphorylation at Ser221 by MAPK14 [PhosphoSite]
7. Phosphorylation at Ser255 by MAPK14 [PhosphoSite]
8. Phosphorylation at Thr274 by MAPK14 [PhosphoSite]
9. Phosphorylation at Ser300 by GSK3B [PhosphoSite, REACH, RLIMS-P, SIGNOR, Sparser; PMID 21674040, 25699712, 25727520, 27907888, 32188010]; MAPK14 [PhosphoSite]
10. Phosphorylation at Ser302 by GSK3B [PhosphoSite, REACH, RLIMS-P, SIGNOR, Sparser; PMID 21674040, 25699712, 25727520, 27907888, 32188010]
11. Phosphorylation at Ser355 by MAPK14 [PhosphoSite]
12. Binding partners, no direction known: DDX5 [HINT, IntAct; PMID 18548003, 19626115, 22222205]; DGCR8 [HINT, HPRD, IntAct, SPIKE; PMID 15531877, 15574589, 15589161, 17765891, 19626115, 22222205, 22796965, 23995758, 24581491, 26496610, 26748718, 32220645, 32220646, 33961781, 35914814, 17145710]; NCK1 [DOMINO, Lit-BM-17, SPIKE; PMID 17474147, 26496610]; TP53 [HINT, IntAct; PMID 19626115, 24219989]

Intercellular roles and location: intracellular